RASSF1 loss
KEGG variant 11186v1, Homo sapiens
Type: 
Gene: RASSF1  ras association domain-containing protein 1 isoform D

Variations:
* Allelic loss on 3p21.3

Networks:
* Other RAS signaling (cancer) (nt06213)
* Non-small cell lung cancer (nt06266)

Diseases:
* Non-small cell lung cancer (H00014)

References:
* Donninger H et al. The RASSF1A tumor suppressor. J Cell Sci 120:3163-72 (2007) doi:10.1242/jcs.010389
* Pfeifer GP and Dammann R. Methylation of the tumor suppressor gene RASSF1A in human tumors. Biochemistry (Mosc) 70:576-83 (2005) doi:10.1007/s10541-005-0151-y
* Whang YM et al. RASSF1A suppresses the c-Jun-NH2-kinase pathway and inhibits cell cycle progression. Cancer Res 65:3682-90 (2005) doi:10.1158/0008-5472.CAN-04-2792
